Pathway: hydrogen sulfide biosynthesis
Organism: Stutzerimonas stutzeri (strain A1501) (Pseudomonas stutzeri)

Class: Sulfur metabolism

Sub-pathway: sulfite from sulfate
Step 1 of 3: Sulfate adenylyltransferase subunit 2, gene cysD (PST_1050), UniProt A4VIE6, EC 2.7.7.4
  sulfate + ATP + H(+) = adenosine 5'-phosphosulfate + diphosphate [RHEA:18133]
  Function: With CysN forms the ATP sulfurylase (ATPS) that catalyzes the adenylation of sulfate producing adenosine 5'-phosphosulfate (APS) and diphosphate, the first enzymatic step in sulfur assimilation pathway. APS synthesis involves the formation of a high-energy phosphoric-sulfuric acid anhydride bond driven by GTP hydrolysis by CysN coupled to ATP hydrolysis by CysD.
  Evidence for the pathway: by sequence model
